L-leucine biosynthesis in Methylibium petroleiphilum (strain ATCC BAA-1232 / LMG 22953 / PM1)

Class: Amino-acid biosynthesis

Sub-pathway: L-leucine from 3-methyl-2-oxobutanoate
Step 1 of 4: 2-isopropylmalate synthase, gene leuA (Mpe_A2101), UniProt A2SHL8, EC 2.3.3.13
  3-methyl-2-oxobutanoate + acetyl-CoA + H2O = (2S)-2-isopropylmalate + CoA + H(+) [RHEA:21524]
  Cofactors: Mn(2+)
  Location: Cytoplasm
  Evidence for the pathway: by sequence model
Step 2 of 4: 3-isopropylmalate dehydratase small subunit, gene leuD (Mpe_A2163), UniProt A2SHT0, EC 4.2.1.33
  (2R,3S)-3-isopropylmalate = (2S)-2-isopropylmalate [RHEA:32287]
  Function: Catalyzes the isomerization between 2-isopropylmalate and 3-isopropylmalate, via the formation of 2-isopropylmaleate.
  Evidence for the pathway: by sequence model
